Pathway figure: Physiological roles of IKKA
Paper: The roles of IKKα in normal physiology and cancer. Simoni Besta, et al. Cell Commun Signal. 2026;24(NA). PMC13227634, F2
Possible Homo sapiens genes, matched automatically to the figure's text: HDAC3, SMAD3, TRADD, TRAF2, TRAF5, TAX1BP1, ITCH, CCND1, NOTCH1, NOTCH2, WNT7B, PLK1, FGF8, SHH, ATM

Caption: The physiological roles of IKKα. Schematic diagram of the different mechanisms through which IKKα regulates cell behaviour under normal physiological conditions. IKKα regulates gene expression through phosphorylation of p65, the transcriptional co-factors SMRT and CBP, and histone H3. IKKα also plays a role in the termination of canonical NF-κB signalling by phosphorylating TAXBP1 and p65, and the termination of non-canonical NF-κB signalling by phosphorylating NIK. During differentiation, IKKα regulates the expression of several developmental genes, including those of Notch and Hedgehog pathways. In response to TGF-β, IKKα binds to the TF Smad3 and promotes the expression of Mad1, a Myc antagonist. IKKα also regulates cell cycle progression and apoptosis, by phosphorylating cyclin D1 and promoting its degradation, by phosphorylating Aurora A in the centrosomes, and by promoting the expression of the factor 14-3-3σ. Upon DNA damage, IKKα phosphorylates p53 and p73, regulating their transcriptional activity
